Pathway figure: Regulatory model of the MBW complexes for juvenile red fading in sweetpotato leaves
Paper: Multiple MYB Activators and Repressors Collaboratively Regulate the Juvenile Red Fading in Leaves of Sweetpotato. Jiliang Deng, et al. Front Plant Sci. 2020;11:941. PMC7330089, Figure 8
Candidate Homo sapiens genes, from OCR of the figure and alias matching: MYB, C2, C3, C5

Caption: Regulatory model of the MBW complexes for juvenile red fading in sweetpotato leaves. (A) Three main trends summarized for the profiles of anthocyanin metabolites and underlying genes. The purple shadow represents the anthocyanin accumulation and expression of most structural genes, which followed the first major trend. The lines represent expressions of the eight MYBs, with all three trends included. Red lines represent MYB activators, blue lines represent accompanying MYB repressors, and the black line represents the antagonistic MYB repressor. Detailed trend classifications were shown on the right side for the MYB activators (purple shaded) and repressors (blue shaded). (B) Regulatory model of the MBW complexes involving multiple MYB activators and repressors. The signs above the MBW complex show possible hierarchical signals. The arrows below the MBW complex show the regulation on the anthocyanin pathway genes and possible feedback modulation within the MBW complexes. The red and blue colors represent activation and repression, respectively.
